Lipopolysaccharide biosynthesis in Rhodopseudomonas palustris (strain BisB5)

Class: Bacterial outer membrane biogenesis

Member: 2-dehydro-3-deoxyphosphooctonate aldolase, gene kdsA (RPD_2820), UniProt Q136E1, EC 2.5.1.55
  D-arabinose 5-phosphate + phosphoenolpyruvate + H2O = 3-deoxy-alpha-D-manno-2-octulosonate-8-phosphate + phosphate [RHEA:14053]
  Location: Cytoplasm
  Evidence for the pathway: by sequence model
Member: 3-deoxy-manno-octulosonate cytidylyltransferase, gene kdsB (RPD_3537), UniProt Q133H9, EC 2.7.7.38
  3-deoxy-alpha-D-manno-oct-2-ulosonate + CTP = CMP-3-deoxy-beta-D-manno-octulosonate + diphosphate [RHEA:23448]
  Location: Cytoplasm
  Function: Activates KDO (a required 8-carbon sugar) for incorporation into bacterial lipopolysaccharide in Gram-negative bacteria.
  Evidence for the pathway: by sequence model
